A drug

[Properties]
Formula: C913H1417N246O256PS7 [C2H4O]n
Type: Peptide
Sequence: *MSYNLLGFLQ RSSNFQCQKL LWQLNGRLEY CLKDRMNFDI PEEIKQLQQF QKEDAALTIY EMLQNIFAIF RQDSSSTGWN ETIVENLLAN VYHQINHLKT VLEEKLEKED FTRGKLMS*SL HLKRYYGRIL HYLKAKEYSH CAWTIVRVEI LRNFYFINRL TGYLRN (Disulfide bridge: 31-141)

[Efficacy]
Immunomodulator, Biological response modifier

[Diseases]
Multiple sclerosis

[Targets]
IFNAR1
IFNAR2

[Pathways of the targets]
Cytokine-cytokine receptor interaction (hsa04060)
Toll-like receptor signaling pathway (hsa04620)
JAK-STAT signaling pathway (hsa04630)
Natural killer cell mediated cytotoxicity (hsa04650)

[Interactions]
Drug interaction

[Class]
Immunological agent
DG01752  Interferone

Name of this drug: Peginterferon beta-1a (USAN/INN)
KEGG drug D10483
Also called: Plegridy (TN)

[Classification]
Anatomical Therapeutic Chemical (ATC) classification > L ANTINEOPLASTIC AND IMMUNOMODULATING AGENTS > L03 IMMUNOSTIMULANTS > L03A IMMUNOSTIMULANTS > L03AB Interferons > L03AB13 Peginterferon beta-1a
USP drug classification > Central Nervous System Agents > Multiple Sclerosis Agents > Peginterferon Beta-1a
Drug groups > Immunological agent > DG01752  Interferone
Drug classes > Immunological agent > DG01752  Interferone
Target-based classification of drugs > Cytokines and receptors > Cytokine receptors > Interferon receptors > IFNAR1
Target-based classification of drugs > Cytokines and receptors > Cytokine receptors > Interferon receptors > IFNAR2
New drug approvals in the USA [br08319.html] > New molecular entities and new therapeutic biological products
New drug approvals in Europe [br08329.html] > European public assessment reports (EPAR) authorised medicine
New drug approvals in the USA, Europe and Japan [br08328.html] > Approval dates by FDA, EMA and PMDA

[Comment]
Treatment of multiple sclerosis
ATC code: L03AB13
Product: D10483<US>

[Cross-references]
CAS: 1211327-92-2
PubChem: 172232576
